SIDT1 (Homo sapiens): relations recorded in Comparative Toxicogenomics Database
This database curates links between chemicals and genes. Its gene-to-gene pairs are inferred by rule, often only because both genes are linked to the same chemical, so the cited papers may not show a direct effect.

SIDT1 has its expression controlled by TGFB1 [PMID 30165855].
SIDT1 is affected by 17beta-estradiol [PMID 30165855]; CGP 52608 [PMID 28238834]; Copper [PMID 20971185]; N(alpha)-methyl-L-tryptophan [PMID 31054353]; aflatoxin B1 [PMID 27153756, 30157460]; benzo[a]pyrene [PMID 27901495]; benzo[e]pyrene [PMID 30157460]; cisplatin [PMID 27392435]; methapyrilene [PMID 30157460]; nickel atom [PMID 24768652, 25583101]; silicon dioxide [PMID 25895662]; sodium arsenite [PMID 25879800].
SIDT1 is in a complex with RORA.